# Glioma - Homo sapiens (human)
KEGG pathway hsa05214
Organism: Homo sapiens (human) (Eukaryotes > Animals > Mammals > Primates)
Class: Human Diseases > Cancer: specific types

Gliomas are the most common of the primary brain tumors and account for more than 40% of all central nervous system neoplasms. Gliomas include tumours that are composed predominantly of astrocytes (astrocytomas), oligodendrocytes (oligodendrogliomas), mixtures of various glial cells (for example,oligoastrocytomas) and ependymal cells (ependymomas). The most malignant form of infiltrating astrocytoma - glioblastoma multiforme (GBM) - is one of the most aggressive human cancers. GBM may develop de novo (primary glioblastoma) or by progression from low-grade or anaplastic astrocytoma (secondary glioblastoma). Primary glioblastomas develop in older patients and typically show genetic alterations (EGFR amplification, p16/INK4a deletion, and PTEN mutations) at frequencies of 24-34%. Secondary glioblastomas develop in younger patients and frequently show overexpression of PDGF and CDK4 as well as p53 mutations (65%) and loss of Rb playing major roles in such transformations. Loss of PTEN has been implicated in both pathways, although it is much more common in the pathogenesis of primary GBM.

Interactions and regulation:
Key: -> activation, -| inhibition, => induced expression, =| repressed expression, --- binding, -+- dissociation, ..> indirect effect, -/- lost interaction, ... state change.
EGF -> EGFR
EGFR -> PLCG1/PLCG2; SHC2 group (SHC2, SHC4, SHC3, SHC1) (phosphorylation)
EGFR -> PIK3CA group (PIK3CA, PIK3CB, PIK3CD, PIK3R1, PIK3R2, PIK3R3)
PLCG1/PLCG2 -> D-myo-Inositol 1,4,5-trisphosphate; Diacylglycerol
Diacylglycerol -> PRKCA/PRKCB/PRKCG
PRKCA/PRKCB/PRKCG -> HRAS/KRAS/NRAS (indirect effect)
HRAS/KRAS/NRAS -> ARAF/RAF1/BRAF; PIK3CA group
PIK3CA group -> Phosphatidylinositol-3,4,5-trisphosphate
Phosphatidylinositol-3,4,5-trisphosphate -> AKT3/AKT1/AKT2
AKT3/AKT1/AKT2 -> MTOR (phosphorylation)
ARAF/RAF1/BRAF -> MAP2K1/MAP2K2 (phosphorylation)
MAP2K1/MAP2K2 -> MAPK1/MAPK3 (phosphorylation)
SHC2 group -> GRB2
GRB2 -> SOS1/SOS2
SOS1/SOS2 -> HRAS/KRAS/NRAS
TGFA -> EGFR
PDGFA/PDGFB -> PDGFRA/PDGFRB
PDGFRA/PDGFRB -> PLCG1/PLCG2; SHC2 group (phosphorylation)
PDGFRA/PDGFRB -> PIK3CA group
IGF1 -> IGF1R
IGF1R -> PLCG1/PLCG2; SHC2 group (phosphorylation)
IGF1R -> PIK3CA group
Calcium cation -> CALML6 group (CALML6, CALML5, CALM1, CALM2, CALM3, CALML3, CALML4); PRKCA/PRKCB/PRKCG
CALML6 group -> CAMK1D group (CAMK1D, CAMK1G, CAMK4, CAMK2A, CAMK2B, CAMK2D, CAMK2G, CAMK1)
CAMK1D group -> HRAS/KRAS/NRAS (indirect effect)
CDKN2A -/- MDM2
MDM2 -| TP53
TP53 => CDKN1A
CDKN1A -| the complex of CCND1 + CDK4/CDK6
the complex of CCND1 + CDK4/CDK6 phosphorylates RB1
RB1 -+- E2F1/E2F2/E2F3
PTEN -/- Phosphatidylinositol-3,4,5-trisphosphate
D-myo-Inositol 1,4,5-trisphosphate -> PLCG1/PLCG2
CDKN2A -/- the complex of CCND1 + CDK4/CDK6
TP53 -/- CDKN1A; GADD45G/GADD45A/GADD45B; BAX; BAK1; DDB2; POLK
the complex of CCND1 + CDK4/CDK6 phosphorylates RB1

Genes:
AKT3 (10000): AKT serine/threonine kinase 3 [K04456; EC 2.7.11.1]
CDK4 (1019): cyclin dependent kinase 4 [K02089; EC 2.7.11.22]
CDK6 (1021): cyclin dependent kinase 6 [K02091; EC 2.7.11.22]
CDKN1A (1026): cyclin dependent kinase inhibitor 1A [K06625]
CDKN2A (1029): cyclin dependent kinase inhibitor 2A [K06621]
GADD45G (10912): growth arrest and DNA damage inducible gamma [K04402]
P3R3URF-PIK3R3 (110117499): P3R3URF-PIK3R3 readthrough [K02649]
CALML6 (163688): calmodulin like 6 [K02183]
DDB2 (1643): damage specific DNA binding protein 2 [K10140]
GADD45A (1647): growth arrest and DNA damage inducible alpha [K04402]
E2F1 (1869): E2F transcription factor 1 [K06620, K17454]
E2F2 (1870): E2F transcription factor 2 [K09389]
E2F3 (1871): E2F transcription factor 3 [K06620]
EGF (1950): epidermal growth factor [K04357]
EGFR (1956): epidermal growth factor receptor [K04361; EC 2.7.10.1]
AKT1 (207): AKT serine/threonine kinase 1 [K04456; EC 2.7.11.1]
AKT2 (208): AKT serine/threonine kinase 2 [K04456; EC 2.7.11.1]
MTOR (2475): mechanistic target of rapamycin kinase [K07203; EC 2.7.11.1]
SHC2 (25759): SHC adaptor protein 2 [K06279, K17447]
GRB2 (2885): growth factor receptor bound protein 2 [K04364]
HRAS (3265): HRas proto-oncogene, GTPase [K02833]
IGF1 (3479): insulin like growth factor 1 [K05459]
IGF1R (3480): insulin like growth factor 1 receptor [K05087; EC 2.7.10.1]
ARAF (369): A-Raf proto-oncogene, serine/threonine kinase [K08845; EC 2.7.11.1]
KRAS (3845): KRAS proto-oncogene, GTPase [K07827]
SHC4 (399694): SHC adaptor protein 4 [K06279, K17449]
MDM2 (4193): MDM2 proto-oncogene [K06643; EC 2.3.2.27]
GADD45B (4616): growth arrest and DNA damage inducible beta [K04402]
NRAS (4893): NRAS proto-oncogene, GTPase [K07828]
POLK (51426): DNA polymerase kappa [K03511; EC 2.7.7.7]
PDGFA (5154): platelet derived growth factor subunit A [K04359]
PDGFB (5155): platelet derived growth factor subunit B [K04359, K17386]
PDGFRA (5156): platelet derived growth factor receptor alpha [K04363; EC 2.7.10.1]
PDGFRB (5159): platelet derived growth factor receptor beta [K05089; EC 2.7.10.1]
CALML5 (51806): calmodulin like 5 [K02183]
PIK3CA (5290): phosphatidylinositol-4,5-bisphosphate 3-kinase catalytic subunit alpha [K00922; EC 2.7.1.153]
PIK3CB (5291): phosphatidylinositol-4,5-bisphosphate 3-kinase catalytic subunit beta [K00922; EC 2.7.1.153]
PIK3CD (5293): phosphatidylinositol-4,5-bisphosphate 3-kinase catalytic subunit delta [K00922; EC 2.7.1.153]
PIK3R1 (5295): phosphoinositide-3-kinase regulatory subunit 1 [K02649]
PIK3R2 (5296): phosphoinositide-3-kinase regulatory subunit 2 [K02649]
PLCG1 (5335): phospholipase C gamma 1 [K01116; EC 3.1.4.11]
SHC3 (53358): SHC adaptor protein 3 [K06279, K17448]
PLCG2 (5336): phospholipase C gamma 2 [K05859; EC 3.1.4.11]
PRKCA (5578): protein kinase C alpha [K02677; EC 2.7.11.13]
PRKCB (5579): protein kinase C beta [K02677, K19662; EC 2.7.11.13, 2.7.11.13]
PRKCG (5582): protein kinase C gamma [K02677, K19663; EC 2.7.11.13, 2.7.11.13]
MAPK1 (5594): mitogen-activated protein kinase 1 [K04371; EC 2.7.11.24]
MAPK3 (5595): mitogen-activated protein kinase 3 [K04371; EC 2.7.11.24]
MAP2K1 (5604): mitogen-activated protein kinase kinase 1 [K04368; EC 2.7.12.2]
MAP2K2 (5605): mitogen-activated protein kinase kinase 2 [K04369; EC 2.7.12.2]
CAMK1D (57118): calcium/calmodulin dependent protein kinase ID [K08794; EC 2.7.11.17]
CAMK1G (57172): calcium/calmodulin dependent protein kinase IG [K08794; EC 2.7.11.17]
PTEN (5728): phosphatase and tensin homolog [K01110; EC 3.1.3.16, 3.1.3.48, 3.1.3.67]
BAK1 (578): BCL2 antagonist/killer 1 [K14021]
BAX (581): BCL2 associated X, apoptosis regulator [K02159]
RAF1 (5894): Raf-1 proto-oncogene, serine/threonine kinase [K04366; EC 2.7.11.1]
RB1 (5925): RB transcriptional corepressor 1 [K06618]
CCND1 (595): cyclin D1 [K04503]
SHC1 (6464): SHC adaptor protein 1 [K06279]
SOS1 (6654): SOS Ras/Rac guanine nucleotide exchange factor 1 [K03099]
SOS2 (6655): SOS Ras/Rho guanine nucleotide exchange factor 2 [K03099]
BRAF (673): B-Raf proto-oncogene, serine/threonine kinase [K04365; EC 2.7.11.1]
TGFA (7039): transforming growth factor alpha [K08774]
TP53 (7157): tumor protein p53 [K04451]
CALM1 (801): calmodulin 1 [K02183]
CALM2 (805): calmodulin 2 [K02183]
CALM3 (808): calmodulin 3 [K02183]
CALML3 (810): calmodulin like 3 [K02183]
CAMK4 (814): calcium/calmodulin dependent protein kinase IV [K05869; EC 2.7.11.17]
CAMK2A (815): calcium/calmodulin dependent protein kinase II alpha [K04515; EC 2.7.11.17]
CAMK2B (816): calcium/calmodulin dependent protein kinase II beta [K04515; EC 2.7.11.17]
CAMK2D (817): calcium/calmodulin dependent protein kinase II delta [K04515; EC 2.7.11.17]
CAMK2G (818): calcium/calmodulin dependent protein kinase II gamma [K04515; EC 2.7.11.17]
PIK3R3 (8503): phosphoinositide-3-kinase regulatory subunit 3 [K02649]
CAMK1 (8536): calcium/calmodulin dependent protein kinase I [K08794; EC 2.7.11.17]
CALML4 (91860): calmodulin like 4 [K02183]

Compounds on the reference map, across all species:
Calcium cation; Diacylglycerol; D-myo-Inositol 1,4,5-trisphosphate; Phosphatidylinositol-3,4,5-trisphosphate

Network elements:
Amplified EGFR to RAS-ERK signaling pathway (N00006): EGFR* -> GRB2 -> SOS -> RAS -> RAF -> MEK -> ERK
PDGF-overexpression to RAS-ERK signaling pathway (N00016): PDGF* -> PDGFR -> GRB2 -> SOS -> RAS -> RAF -> MEK -> ERK
Amplified PDGFR to RAS-ERK signaling pathway (N00018): PDGFR* -> GRB2 -> SOS -> RAS -> RAF -> MEK -> ERK
Amplified EGFR to PLCG-CAMK signaling pathway (N00027): EGFR* -> PLCG -> IP3 -> Ca2+ -> CALM == CAMK
Amplified PDGFR to PLCG-CAMK signaling pathway (N00029): PDGFR* -> PLCG -> IP3 -> Ca2+ -> CALM == CAMK
Amplified EGFR to PI3K signaling pathway (N00035): EGFR* -> PI3K -> PIP3 -> AKT -> MTOR
Amplified PDGFR to PI3K signaling pathway (N00040): PDGFR* -> PI3K -> PIP3 -> AKT -> MTOR
EGFR-overexpression to RAS-ERK signaling pathway (N00041): EGFR* -> GRB2 -> SOS -> RAS -> RAF -> MEK -> ERK
EGFR-overexpression to PI3K signaling pathway (N00042): EGFR* -> PI3K -> PIP3 -> AKT -> MTOR -> S6K
Deleted PTEN to PI3K signaling pathway (N00051): PTEN* // PIP3 -> AKT
Mutation-inactivated PTEN to PI3K signaling pathway (N00052): PTEN* // PIP3 -> AKT
Deleted p14(ARF) to p21-cell cycle G1/S (N00067): CDKN2A* // MDM2 -| TP53 => CDKN1A -| (CCND+CDK4/6) -> RB1 // E2F
Amplified MDM2 to p21-cell cycle G1/S (N00068): MDM2* -| TP53 => CDKN1A -| (CCND+CDK4/6) -> RB1 // E2F
Deleted p16(INK4a) to p16-cell cycle G1/S (N00071): CDKN2A* // (CCND+CDK4/6) -> RB1 // E2F
Amplified CDK4 to cell cycle G1/S (N00072): (CCND+CDK4*) -> RB1 // E2F
Loss of RB1 to cell cycle G1/S (N00074): RB1* // E2F
Mutation-inactivated TP53 to transcription (N00115): TP53* // (CDKN1A,GADD45,BAX,BAK1,DDB2,POLK)
Mutation-activated EGFR to RAS-ERK signaling pathway (N00513): EGFR* -> GRB2 -> SOS -> RAS -> RAF -> MEK -> ERK -> CCND1
Mutation-activated EGFR to PI3K signaling pathway (N00514): EGFR* -> PI3K -> PIP3 -> AKT -| BAD

Diseases:
Glioma (H00042)

Drugs:
Selumetinib sulfate (JAN/USAN); Mirdametinib (USAN); Tovorafenib (USAN/INN)

Related pathways:
MAPK signaling pathway; ErbB signaling pathway; Calcium signaling pathway; Cytokine-cytokine receptor interaction; Cell cycle; p53 signaling pathway; mTOR signaling pathway

References:
Soni D et al. Genetics of glioblastoma multiforme: mitogenic signaling and cell cycle pathways converge. J Clin Neurosci 12:1-5 (2005) doi:10.1016/j.jocn.2004.04.001
Zhu Y and Parada LF. The molecular and genetic basis of neurological tumours. Nat Rev Cancer 2:616-26 (2002) doi:10.1038/nrc866
Holland EC. Gliomagenesis: genetic alterations and mouse models. Nat Rev Genet 2:120-9 (2001) doi:10.1038/35052535
Bansal K et al. Molecular biology of human gliomas. Technol Cancer Res Treat 5:185-94 (2006) doi:10.1177/153303460600500302
Tabuchi K (ed). [Gliomas: Research and therapy] (In Japanese) Springer-Verlag Tokyo (2006)
Kapoor GS and O'Rourke DM. Mitogenic signaling cascades in glial tumors. Neurosurgery 52:1425-34; discussion 1434-5 (2003) doi:10.1227/01.NEU.0000065135.28143.39
Hulleman E and Helin K. Molecular mechanisms in gliomagenesis. Adv Cancer Res 94:1-27 (2005) doi:10.1016/S0065-230X(05)94001-3
Schlessinger J. Cell signaling by receptor tyrosine kinases. Cell 103:211-25 (2000) doi:10.1016/S0092-8674(00)00114-8
Ng HK and Lam PY. The molecular genetics of central nervous system tumors. Pathology 30:196-202 (1998) PMID:9643506
Knobbe CB et al. Pten signaling in gliomas. Neuro-oncol 4:196-211 (2002) doi:10.1093/neuonc/4.3.196
